MNXR200653: reaction in the MetaNetX namespace

Reaction: glycine-modified Kdo-lipid A (Vibrio cholerae serogroup O1 El Tor) + a glycyl-[AlmF glycyl-carrier protein] = diglycine-modified Kdo-lipid A (Vibrio cholerae serogroup O1 El Tor) + an [AlmF glycyl-carrier protein] + H(+)
Mass and charge balanced.
Compounds:
- glycine-modified Kdo-lipid A (Vibrio cholerae serogroup O1 El Tor) (MNXM1560204; metacycM:CPD2G6Z-10), C100H180N3O37P3, charge -6, SMILES CCCCCCCCCCCCCC(=O)O[C@H](CCCCCCCCCCC)CC(=O)N[C@H]1[C@H](OC[C@H]2O[C@H](OP(=O)([O-])[O-])[C@H](NC(=O)C[C@H](O)CCCCCCCCCCC)[C@@H](OC(=O)C[C@H](O)CCCCCCCCC)[C@@H]2O)O[C@H](CO[C@]2(C(=O)[O-])C[C@@H](OP(=O)([O-])[O-])[C@@H](O)[C@@H]([C@H](O)CO)O2)[C@@H](OP(=O)([O-])[O-])[C@@H]1OC(=O)C[C@@H](CCCCCCCCC)OC(=O)C[C@@H](CCCCCCCCC)OC(=O)C[NH3+]
- a glycyl-[AlmF glycyl-carrier protein] (MNXM1562896; metacycM:Glycyl-AlmF), C16H29N4O9PS*2, charge 0, SMILES [*]N[C@@H](COP(=O)([O-])OCC(C)(C)[C@@H](O)C(=O)NCCC(=O)NCCSC(=O)C[NH3+])C([*])=O
- diglycine-modified Kdo-lipid A (Vibrio cholerae serogroup O1 El Tor) (MNXM1560205; metacycM:CPD2G6Z-11), C102H183N4O38P3, charge -6, SMILES CCCCCCCCCCCCCC(=O)O[C@H](CCCCCCCCCCC)CC(=O)N[C@H]1[C@H](OC[C@H]2O[C@H](OP(=O)([O-])[O-])[C@H](NC(=O)C[C@H](O)CCCCCCCCCCC)[C@@H](OC(=O)C[C@H](O)CCCCCCCCC)[C@@H]2O)O[C@H](CO[C@]2(C(=O)[O-])C[C@@H](OP(=O)([O-])[O-])[C@@H](O)[C@@H]([C@H](O)CO)O2)[C@@H](OP(=O)([O-])[O-])[C@@H]1OC(=O)C[C@@H](CCCCCCCCC)OC(=O)C[C@@H](CCCCCCCCC)OC(=O)CNC(=O)C[NH3+]
- an [AlmF glycyl-carrier protein] (MNXM1562693; metacycM:AlmF), C14H25N3O8PS*2, charge -1, SMILES [*]N[C@@H](COP(=O)([O-])OCC(C)(C)[C@@H](O)C(=O)NCCC(=O)NCCS)C([*])=O
- H(+) (MNXM1; mnx:PROTON), H, charge 1, SMILES [H+]

The same reaction in each source database:
- MetaCyc RXN2G6Z-25: a glycyl-[AlmF glycyl-carrier protein] + glycine-modified Kdo-lipid A (Vibrio cholerae serogroup O1 El Tor) => diglycine-modified Kdo-lipid A (Vibrio cholerae serogroup O1 El Tor) + an [AlmF glycyl-carrier protein] + H+
